Organism: Sus scrofa
Source: PhosphoSitePlus regulatory sites

Modified sites with a known effect (1):
- T406 phosphorylation: TAGGAKGtVIKVPLK | domain Myosin_head | process: cytoskeletal reorganization | note: T406E mutant clusters vesicles and alters F-actin (increase of filaments and bundled).  Motor moves laterally in cell instead of inward.  No change in velocity. | PMID 16917816

Protein: MYO6 (myosin VI)
Protein type: Actin-binding; Motility/polarity/chemotaxis; Motor
UniProt: Q29122
